Galactarate degradation in Enterobacter sp. (strain 638)

Class: Carbohydrate acid metabolism

Sub-pathway: D-glycerate from galactarate
Step 2 of 3: 5-keto-4-deoxy-D-glucarate aldolase, gene garL (Ent638_3568), UniProt A4WEU6, EC 4.1.2.20
  5-dehydro-4-deoxy-D-glucarate = 2-hydroxy-3-oxopropanoate + pyruvate [RHEA:27726]
  2-dehydro-3-deoxy-D-glucarate = 2-hydroxy-3-oxopropanoate + pyruvate [RHEA:10268]
  Cofactors: Mg(2+)
  Function: Catalyzes the reversible retro-aldol cleavage of both 5-keto-4-deoxy-D-glucarate and 2-keto-3-deoxy-D-glucarate to pyruvate and tartronic semialdehyde.
  Evidence for the pathway: by sequence model
